Organism: Homo sapiens
Source: UniProt tissue, tissue

Members (5):
CD1E, CD83, FCGR2B, GPNMB, SLC29A1

Category: Langerhans cells